linuron degradation

Organisms with evidence: Variovorax sp. SRS16, Variovorax sp. WDL1
Source: MetaCyc
The source copy stores no step order; order and directions below are inferred from shared metabolites.

Identifier: PWY-7496
Pathway class: Chloroaromatic Compound Degradation
Expected taxonomic range: Fungi; Bacteria
Key reactions: linuron hydrolase

Steps:
1. linuron + H2O => N,O-dimethylhydroxylamine + CO2 + 3,4-dichloroaniline (EC 3.5.1.M21, 3.5.1.M19, 3.5.1.M20; RXN-15526)
   enzyme: linuron hydrolase, encoded by puhB (B8R4K0), puhA (B8R4L9); cofactors: Zn2+
   enzyme: linuron hydrolase [Variovorax sp. SRS16], encoded by libA (G3K3F8)
   enzyme: linuron hydrolase [Variovorax sp. WDL1], encoded by hylA (M1KWK0)
2. 3,4-dichloroaniline + oxygen + NADH + 2 H+ => 4,5-dichlorobenzene-1,2-diol + ammonium + NAD+ (EC 1.14.12.M4; RXN-15527)
   enzyme: chloroaniline dioxygenase, gene not recorded

Genes (4): puhB, libA, puhA, hylA
